MNXR169127: reaction in the MetaNetX namespace

Reaction: D-galactose + a beta-D-galactosyl-(1->4)-beta-D-glucosyl-(1<->1)-ceramide = a globoside Gb3Cer + H2O
Mass and charge balanced.
Compounds:
- D-galactose (MNXM1108176; chebi:4139), C6H12O6, charge 0, SMILES OC[C@H]1OC(O)[C@H](O)[C@@H](O)[C@H]1O
- a beta-D-galactosyl-(1->4)-beta-D-glucosyl-(1<->1)-ceramide (MNXM732110; chebi:79208), C16H27NO13*2, charge 0, SMILES [*]C(=O)N[C@@H](CO[C@@H]1O[C@H](CO)[C@@H](O[C@@H]2O[C@H](CO)[C@H](O)[C@H](O)[C@H]2O)[C@H](O)[C@H]1O)[C@@H]([*])O
- a globoside Gb3Cer (MNXM1371198; chebi:88154), C22H37NO18*2, charge 0, SMILES [*]C(=O)N[C@@H](CO[C@@H]1O[C@H](CO)[C@@H](O[C@@H]2O[C@H](CO)[C@H](O[C@H]3O[C@H](CO)[C@H](O)[C@H](O)[C@H]3O)[C@H](O)[C@H]2O)[C@H](O)[C@H]1O)[C@@H]([*])O
- H2O (WATER; mnx:WATER), H2O, charge 0, SMILES [H]O[H]

The same reaction in each source database:
- Rhea 48020: a globoside Gb3Cer + H2O = a beta-D-galactosyl-(1->4)-beta-D-glucosyl-(1<->1)-ceramide + D-galactose
